A compound

Properties
Formula: C6H5NO4
Exact mass: 155.0219
Mol weight: 155.11

Reactions
4-Nitrophenol + Oxygen + NADH + H+ <=> this compound + NAD+ + H2O (R03023, EC 1.14.13.29)
this compound + Oxygen + 3 H+ <=> Benzene-1,2,4-triol + Nitrite + H2O (R05265, EC 1.14.-.-)

Pathways
Aminobenzoate degradation (map00627)
Microbial metabolism in diverse environments (map01120)

The compound described above: 4-Nitrocatechol
KEGG compound C02235

Cross-references
CAS: 3316-09-4
PubChem: 5299
PDB-CCD: 4NC[PDBj]
NIKKAJI: J205.396I
